Organism: Homo sapiens

Regulation collected from pathway and interaction resources:
Binding partners, no direction known: DDX24 [HPRD, SPIKE; PMID 16169070]

Intercellular roles and location: intracellular, transmembrane

Target: BCS1L
Identifier: Q9Y276
Protein name: Mitochondrial chaperone BCS1